Text mining of the figure suggests these Homo sapiens genes: HTR1A, PIK3CA, PIK3CB, PIK3CD, PIK3CG, PIK3R3, PIK3R4, PIK3R5, PIK3R6, PIK3R1, PIK3R2, AKT1, AKT2, AKT3, MTOR, RPTOR, GRIA1

Caption: Proposed 5-HT1A receptor-mediated signaling pathway through which mGlu2/3 receptor antagonists and ketamine exert their antidepressant effects. 5-HT release induced by mGlu2/3 receptor antagonists and ketamine as described in stimulates postsynaptic 5-HT1A receptor in the medial prefrontal cortex (mPFC). 5-HT1A receptor stimulation activates phosphoinositide-3-kinase (PI3K) and subsequently Akt, leading to activation of mechanistic target of rapamycin complex 1 (mTORC1) signaling. mTORC1 signaling increased synthesis of synaptic proteins such as GluA1 and PSD95, which induces synaptic plasticity. Increase in GluA1 synthesis persistently activates AMPA receptor transmission, which may also be involved in sustained antidepressant effects of mGlu2/3 receptor antagonists and ketamine.
Paper: Role of Serotonergic System in the Antidepressant Actions of mGlu2/3 Receptor Antagonists: Similarity to Ketamine. Shigeyuki Chaki, et al. Int J Mol Sci. 2019 Mar;20(6):1270. PMC6470808, F2
Pathway figure: Proposed 5-HT1A receptor-mediated signaling pathway through which mGlu2/3 receptor antagonists and ketamine exert their antidepressant effects
